Text mining of the figure suggests these Homo sapiens genes: GRB2, FYN, SRC, DUSP6, DUSP5, MCL1, BCL2, CCND1, TGFA, HBEGF, DUSP1

Caption: Activation and feedback regulation of the MAPK pathway. The classical MAPK pathway is activated in human tumors by upstream receptor tyrosine kinases (RTK) or by mutations in RAS, BRAF, and MEK1. RTKs activate RAS by recruiting adaptor proteins (e.g., GRB-2) and exchange factors (e.g., SOS). RAS activation promotes the formation of RAF dimers, which activate MEK-ERK cascade through phosphorylation. ERK pathway activity is regulated by negative feedback at multiple levels, including the transcriptional activation of DUSP proteins that negatively regulate the pathway. ERK also phosphorylates and thus regulates CRAF and MEK activity directly. ERK, or its immediate substrate RSK, also phosphorylates SOS at several residues, inhibiting its activity and thus negatively regulating RAS activity.
Paper: Targeting ERK, an Achilles' Heel of the MAPK pathway, in cancer therapy. Feifei Liu, et al. Acta Pharm Sin B. 2018 Jul;8(4):552-562. PMC6089851, Figure 3
Pathway figure: Activation and feedback regulation of the MAPK pathway
